CFD: pathway-derived functional interactions
Reactome functional interaction network. Organism: Homo sapiens.

- CFD acts on [catalysis] C3, CFB.